Water
Cricetinae, Comparative Toxicogenomics Database, MeSH D014867

Water results in increased expression of mRNA:
- DDIT3 (PMID 19013231)
